The metalloproteases meprin A and meprin B: unique enzymes in inflammation, neurodegeneration, cancer and fibrosis
The metalloproteases meprin α and meprin β: unique enzymes in inflammation, neurodegeneration, cancer and fibrosis. Claudia Broder, et al. Biochem J. 2013 Mar 1;450(Pt 2):253-264. PMC3573791, F1

(A) Meprin α and meprin β are multi-domain enzymes, building dimers linked by one intermolecular disulfide bond between the MAM domains. Meprins are expressed as zymogens with a propeptide (PRO) N-terminal to the protease domain (CAT) that must be cleaved off proteolytically to gain full activity. Only meprin α contains an inserted domain (I) which is cleaved by furin during the secretory pathway, resulting in secretion of the protein and further oligomerization. Meprin α is the largest secreted protease known, up to 6 mDa in size, as visualized by electron microscopy of purified recombinant enzyme. Meprin β predominantly remains membrane-bound, but can be shed from the cell surface by ectodomain shedding through ADAM10 and ADAM17 activity. C, cytosolic; TM, transmembrane. (B) Crystal structure of the ectodomain of dimeric human meprin β in different orientations (PDB codes 4GWN and 4GWM). One monomer is displayed with a transparent surface, revealing the ribbon structure. The colour code of the single domains correspond to (A). (C) Model of the membrane-bound form of meprin β and its orientation at the cell surface. EGF-like, transmembrane and cytosolic domains are displayed in grey, and phosphorylation sites are in yellow. Positively charged residues within the active-site cleft of the catalytic domain are shown in dark blue (see also F and Supplementary Movie S1 at http://www.biochemj.org/bj/450/bj4500253add.htm). For structural details see [].

Candidate Homo sapiens genes, from OCR of the figure and alias matching: CAT, FURIN, SAMD9L, EGF
